Organism: Homo sapiens

Complexes listed under this subunit:
- [this subunit] x4 [PDB; PDB:8v9d, PDB:8v8s, PDB:8v91]

Subunit: AQP4